Organism: Saccharomyces cerevisiae S288C
Source: CYC2008 curated catalogue

Subunits:
ERF2
SHR5

Method: Affinity Capture-Western
References: PMID 12193598

Complex: palmitoyltransferase complex